METs release
Macrophage Extracellular Traps in Immunity and Cancer. Junyao Li, et al. Adv Sci (Weinh). 2026 Jun;13(35). PMC13292171, F2

Mechanisms of METs release. After the stimulant binds to the pattern recognition receptor on the surface of macrophages, it induces the formation of METs through ROS‐dependent and ‐independent pathways. This process mainly involves the activation of multiple keys signaling pathways such as NF‐κB, NLRP3, MAPK, and STAT, which jointly promote the translocation and cleavage of NE to histones and the citrullination modification mediated by PAD, ultimately triggering the release of METs. In addition, the autophagy regulated by the AMPK pathway and the pyroptosis mediated by gasdermin also participate in the regulation of the release process of METs. Created in https://BioRender.com

Automatic matches of the figure's words to Homo sapiens gene names (unchecked): GSDMD, NLRP3, IL1B
